Pathway figure: The mechanism by which Rg1 protects against G&P‐induced H9C2 injury
Paper: Rg1 protects H9C2 cells from high glucose‐/palmitate‐induced injury via activation of AKT/GSK‐3β/Nrf2 pathway. Haitao Yu, et al. J Cell Mol Med. 2020 Jul;24(14):8194-8205. PMC7348154, F7

Caption: Schematic illustration of the mechanism by which Rg1 protects against G&P‐induced H9C2 injury. G&P could inhibit AKT/GSK‐3β pathway and induce H9C2 cell death, whereas Rg1 could activate AKT/GSK‐3β pathway by phosphorylation, which in turn dissociates Nrf2 from KEAP1 (Kelch‐like ECH‐associated protein 1), transposes into the nucleus, and recognizes the appropriate antioxidant response element (ARE) sequence. As a result, it initiates the transcription of a series of antioxidative genes harboring ARE in the promoter region, including HO‐1, NQO1 and CAT. These antioxidant products protect cells against oxidative stress‐induced apoptosis
